8-(4-chlorophenylthio)guanosine 3',5'-cyclic monophosphorothioate
organism not stated, Comparative Toxicogenomics Database, MeSH C090860

8-(4-chlorophenylthio)guanosine 3',5'-cyclic monophosphorothioate results in decreased activity of protein:
- PRKG2 (PMID 19359370)
